Celecoxib (part 3 of 3)
Homo sapiens, Comparative Toxicogenomics Database, MeSH D000068579

- Celecoxib results in increased apoptotic process, in Colon (PMID 15184247)
- CFLAR protein inhibits the reaction [Celecoxib promotes the reaction [TNFSF10 results in increased apoptotic process]], in Lung, Cell Line, Tumor (PMID 17145853)
- CFLAR protein inhibits the reaction [Celecoxib results in increased apoptotic process], in Lung, Cell Line, Tumor (PMID 17145853)
- Dinoprost inhibits the reaction [Celecoxib results in increased apoptotic process], in Breast, Cell Line, Tumor (PMID 17612393)
- Dinoprostone inhibits the reaction [Celecoxib results in increased apoptotic process], in Breast, Cell Line, Tumor (PMID 17612393)
- Docetaxel promotes the reaction [Celecoxib results in increased apoptotic process], in Prostate, Cell Line, Tumor (PMID 15688368)
- [epigallocatechin gallate co-treated with Celecoxib] results in increased apoptotic process, in Lung, Cell Line, Tumor (PMID 16463383)
- FADD mutant form inhibits the reaction [Celecoxib results in increased apoptotic process], in Cervix Uteri, Cell Line, Tumor (PMID 15197583)
- FADD mutant form inhibits the reaction [Celecoxib results in increased apoptotic process], in Lung, Cell Line, Tumor (PMID 15572759)
- glycine-extended gastrin 17 inhibits the reaction [Celecoxib results in increased apoptotic process], in HT29 Cells (PMID 16442704)
- N-(2-cyclohexyloxy-4-nitrophenyl)methanesulfonamide inhibits the reaction [Celecoxib results in increased apoptotic process], in Lung, Cell Line, Tumor (PMID 23943857)
- N-(2-cyclohexyloxy-4-nitrophenyl)methanesulfonamide inhibits the reaction [Celecoxib results in increased apoptotic process], in Lung, Tumor Cells, Cultured (PMID 23943857)
- PDPK1 mutant form inhibits the reaction [Celecoxib results in increased apoptotic process], in HT29 Cells (PMID 12000750)
- PIK3C3 mutant form promotes the reaction [ABT-737 promotes the reaction [Celecoxib results in increased apoptotic process]], in HCT116 Cells (PMID 20104024)
- PIK3C3 mutant form promotes the reaction [Celecoxib promotes the reaction [ABT-737 results in increased apoptotic process]], in HCT116 Cells (PMID 20104024)
- PMAIP1 mutant form inhibits the reaction [Celecoxib results in increased apoptotic process], in Jurkat Cells (PMID 19665451)
- PPARG mutant form inhibits the reaction [Celecoxib results in increased apoptotic process], in Lung, Cell Line, Tumor (PMID 23943857)
- PTGS2 affects the reaction [Celecoxib results in increased apoptotic process], in Breast, Cell Line, Tumor (PMID 17612393)
- PTGS2 mutant form inhibits the reaction [Celecoxib results in increased apoptotic process], in Lung, Cell Line, Tumor (PMID 23943857)
- pyrazolanthrone inhibits the reaction [glycine-extended gastrin 17 inhibits the reaction [Celecoxib results in increased apoptotic process]], in HT29 Cells (PMID 16442704)
- tetracycline CMT-3 promotes the reaction [Celecoxib results in increased apoptotic process], in Prostate, Cell Line, Tumor (PMID 15688368)
- TNFRSF10B protein affects the reaction [Celecoxib results in increased apoptotic process], in Lung, Cell Line, Tumor (PMID 15572759)
- TNFSF10 protein promotes the reaction [Celecoxib results in increased apoptotic process], in Neuroglia, Cell Line, Tumor (PMID 18634847)
- Tosylphenylalanyl Chloromethyl Ketone inhibits the reaction [Celecoxib results in increased apoptotic process], in HeLa Cells (PMID 15197583)
- Tosylphenylalanyl Chloromethyl Ketone inhibits the reaction [Celecoxib results in increased apoptotic process], in Cervix Uteri, Cell Line, Tumor (PMID 15197583)
- U 0126 inhibits the reaction [[epigallocatechin gallate co-treated with Celecoxib] results in increased apoptotic process], in Lung, Cell Line, Tumor (PMID 16463383)
- Valproic Acid promotes the reaction [Celecoxib results in increased apoptotic process], in Brain, Cell Line, Tumor (PMID 21737646)
- 3-methyladenine inhibits the reaction [Celecoxib results in increased autophagy], in HT29 Cells (PMID 20104024)
- ABT-737 promotes the reaction [Celecoxib results in increased autophagy], in Colon, Cell Line, Tumor (PMID 20104024)
- ABT-737 promotes the reaction [Celecoxib results in increased autophagy], in HT29 Cells (PMID 20104024)
- Celecoxib promotes the reaction [ABT-737 results in increased autophagy], in Colon, Cell Line, Tumor (PMID 20104024)
- Celecoxib promotes the reaction [ABT-737 results in increased autophagy], in HT29 Cells (PMID 20104024)
- Celecoxib results in increased autophagy, in Colon, Cell Line, Tumor (PMID 20104024)
- Celecoxib results in increased autophagy, in HCT116 Cells (PMID 20104024)
- Celecoxib results in increased autophagy, in HT29 Cells (PMID 20104024)
- Celecoxib results in increased autophagy, in Neuroglia, Cell Line, Tumor (PMID 19706164)
- TP53 affects the reaction [Celecoxib results in increased autophagy], in Neuroglia, Cell Line, Tumor (PMID 19706164)
- Celecoxib results in increased calcium-mediated signaling, in Prostate, Cell Line, Tumor (PMID 12076251)
- Celecoxib results in increased calcium-mediated signaling, in Hep G2 Cells (PMID 12076251)
- Celecoxib results in increased calcium-mediated signaling, in Jurkat Cells (PMID 12076251)
- Celecoxib results in increased calcium-mediated signaling, in Breast, Cell Line, Tumor (PMID 12076251)
- Celecoxib results in increased calcium-mediated signaling, in Osteoblasts (PMID 15006548)
- Colforsin inhibits the reaction [Celecoxib results in increased calcium-mediated signaling], in Osteoblasts (PMID 15006548)
- Tetradecanoylphorbol Acetate inhibits the reaction [Celecoxib results in increased calcium-mediated signaling], in Osteoblasts (PMID 15006548)
- Thapsigargin inhibits the reaction [Celecoxib results in increased calcium-mediated signaling], in Osteoblasts (PMID 15006548)
- Celecoxib promotes the reaction [Cisplatin results in decreased cell aggregation], in Bronchi, Neuroendocrine Cells, Cell Line, Tumor (PMID 33785417)
- Celecoxib promotes the reaction [Cisplatin results in decreased cell aggregation], in A549 Cells (PMID 33785417)
- Celecoxib results in decreased cell aggregation, in A549 Cells, Spheroids, Cellular (PMID 33785417)
- Celecoxib results in decreased cell aggregation, in Bronchi, Neuroendocrine Cells, Cell Line, Tumor, Spheroids, Cellular (PMID 33785417)
- Atorvastatin promotes the reaction [Celecoxib results in decreased cell cycle], in HCT116 Cells (PMID 18172863)
- Atorvastatin promotes the reaction [Celecoxib results in decreased cell cycle], in HT29 Cells (PMID 18172863)
- CDKN1A affects the reaction [TP53 affects the reaction [Celecoxib results in decreased cell cycle]], in Neuroglia, Cell Line, Tumor (PMID 19706164)
- Celecoxib affects cell cycle, in Pancreas, Cell Line, Tumor (PMID 16060994)
- Celecoxib analog results in decreased cell cycle, in Mouth, Cell Line, Tumor (PMID 15499625)
- [Celecoxib co-treated with Gemcitabine] affects cell cycle, in Pancreas, Cell Line, Tumor (PMID 16060994)
- Celecoxib inhibits the reaction [Fluorouracil results in decreased cell cycle], in Colon, Cell Line, Tumor (PMID 17461495)
- Celecoxib inhibits the reaction [Fluorouracil results in decreased cell cycle], in HT29 Cells (PMID 17461495)
- Celecoxib promotes the reaction [Atorvastatin results in decreased cell cycle], in HT29 Cells (PMID 18172863)
- Celecoxib promotes the reaction [Atorvastatin results in decreased cell cycle], in HCT116 Cells (PMID 18172863)
- Celecoxib promotes the reaction [Valproic Acid results in decreased cell cycle], in Brain, Cell Line, Tumor (PMID 21737646)
- Celecoxib results in decreased cell cycle, in HCT116 Cells (PMID 18172863)
- Celecoxib results in decreased cell cycle, in HT29 Cells (PMID 16136956, 18172863)
- Celecoxib results in decreased cell cycle, in Mouth, Cell Line, Tumor (PMID 15499625)
- Celecoxib results in decreased cell cycle, in U937 Cells (PMID 15911099)
- Celecoxib results in decreased cell cycle, in HL-60 Cells (PMID 15911099)
- Celecoxib results in decreased cell cycle, in Jurkat Cells (PMID 15911099)
- Celecoxib results in decreased cell cycle, in K562 Cells (PMID 15911099)
- Celecoxib results in decreased cell cycle, in Pancreas, Cell Line, Tumor (PMID 15934305)
- Celecoxib results in decreased cell cycle, in Larynx, Cell Line, Tumor (PMID 16116973)
- Celecoxib results in decreased cell cycle, in Breast, Cell Line, Tumor (PMID 17612393, 19635192)
- Celecoxib results in decreased cell cycle, in Prostate, Cell Line, Tumor (PMID 18649743)
- Celecoxib results in decreased cell cycle, in Brain, Cell Line, Tumor (PMID 21737646)
- Celecoxib results in decreased cell cycle, in Urinary Bladder, Cell Line, Tumor (PMID 19846907)
- Celecoxib results in decreased cell cycle, in Tongue, Cell Line, Tumor (PMID 20335116)
- Celecoxib results in decreased cell cycle, in Stomach, Cell Line, Tumor (PMID 19141979)
- Celecoxib results in decreased cell cycle, in Neuroglia, Cell Line, Tumor (PMID 19706164)
- pyrazolanthrone inhibits the reaction [Atorvastatin promotes the reaction [Celecoxib results in decreased cell cycle]], in HT29 Cells (PMID 18172863)
- pyrazolanthrone inhibits the reaction [Atorvastatin promotes the reaction [Celecoxib results in decreased cell cycle]], in HCT116 Cells (PMID 18172863)
- pyrazolanthrone inhibits the reaction [Celecoxib promotes the reaction [Atorvastatin results in decreased cell cycle]], in HT29 Cells (PMID 18172863)
- pyrazolanthrone inhibits the reaction [Celecoxib promotes the reaction [Atorvastatin results in decreased cell cycle]], in HCT116 Cells (PMID 18172863)
- TP53 affects the reaction [Celecoxib results in decreased cell cycle], in Neuroglia, Cell Line, Tumor (PMID 19706164)
- Valproic Acid promotes the reaction [Celecoxib results in decreased cell cycle], in Brain, Cell Line, Tumor (PMID 21737646)
- [Celecoxib co-treated with tetraarsenic tetrasulfide] results in increased cell death, in Colon, Cell Line, Tumor (PMID 26586936)
- Celecoxib promotes the reaction [tetraarsenic tetrasulfide results in increased cell death], in Stomach, Cell Line, Tumor (PMID 26586936)
- Celecoxib promotes the reaction [tetraarsenic tetrasulfide results in increased cell death], in HCT116 Cells (PMID 26586936)
- Celecoxib results in increased cell death, in HT29 Cells (PMID 16917206)
- Celecoxib results in increased cell death, in HCT116 Cells (PMID 16917206, 26586936)
- Celecoxib results in increased cell death, in T-Lymphocytes (PMID 17952603)
- Celecoxib results in increased cell death, in Stomach, Cell Line, Tumor (PMID 26586936)
- Celecoxib results in increased cell death, in Prostate, Cell Line, Tumor (PMID 26087400)
- Oxygen deficiency promotes the reaction [Celecoxib results in increased cell death], in Prostate, Cell Line, Tumor (PMID 26087400)
- tetraarsenic tetrasulfide promotes the reaction [Celecoxib results in increased cell death], in Stomach, Cell Line, Tumor (PMID 26586936)
- tetraarsenic tetrasulfide promotes the reaction [Celecoxib results in increased cell death], in HCT116 Cells (PMID 26586936)
- Celecoxib inhibits the reaction [bisphenol A results in increased cell migration], in A549 Cells (PMID 28709031, 33437163)
- Celecoxib inhibits the reaction [bisphenol A results in increased cell migration], in Breast, Cell Line, Tumor (PMID 28709031)
- Celecoxib inhibits the reaction [Oxygen deficiency results in increased cell migration], in Prostate, Cell Line, Tumor (PMID 26087400)
- Celecoxib results in decreased cell migration, in Ovary, Cell Line, Tumor (PMID 29932878)
- ABT-737 promotes the reaction [Celecoxib results in decreased cell population proliferation], in Colon, Cell Line, Tumor (PMID 20104024)
- [Aspirin co-treated with Celecoxib] results in decreased cell population proliferation, in Lung, Cell Line, Tumor (PMID 19908241)
- BAX mutant form inhibits the reaction [ABT-737 promotes the reaction [Celecoxib results in decreased cell population proliferation]], in HCT116 Cells (PMID 20104024)
- BAX mutant form inhibits the reaction [Celecoxib results in decreased cell population proliferation], in HCT116 Cells (PMID 20104024)
- BCAR1 protein inhibits the reaction [Celecoxib results in decreased cell population proliferation], in Colon, Tumor Cells, Cultured (PMID 16353145)
- BCL2 protein inhibits the reaction [ABT-737 promotes the reaction [Celecoxib results in decreased cell population proliferation]], in Colon, Cell Line, Tumor (PMID 20104024)
- Celecoxib analog affects cell population proliferation, in Neuroglia, Cell Line, Tumor (PMID 18485224)
- Celecoxib analog results in decreased cell population proliferation, in Mouth, Cell Line, Tumor (PMID 15499625)
- Celecoxib analog results in decreased cell population proliferation, in Pancreas, Cell Line, Tumor (PMID 18485224)
- [Celecoxib co-treated with Dinoprostone] results in decreased cell population proliferation, in Breast, Cell Line, Tumor (PMID 19635192)
- [Celecoxib co-treated with tetracycline CMT-3] results in decreased cell population proliferation (PMID 15688368)
- Celecoxib inhibits the reaction [PDGFA results in increased cell population proliferation], in Hepatic Stellate Cells (PMID 19201774)
- Celecoxib promotes the reaction [Docetaxel results in decreased cell population proliferation], in Prostate, Cell Line, Tumor (PMID 15688368)
- Celecoxib promotes the reaction [Docetaxel results in decreased cell population proliferation] (PMID 15688368)
- Celecoxib promotes the reaction [Gemcitabine results in decreased cell population proliferation], in Pancreas, Cell Line, Tumor (PMID 16060994)
- Celecoxib promotes the reaction [tetracycline CMT-3 results in decreased cell population proliferation], in Prostate, Cell Line, Tumor (PMID 15688368)
- Celecoxib promotes the reaction [Valproic Acid results in decreased cell population proliferation], in Brain, Cell Line, Tumor (PMID 21737646)
- Celecoxib results in decreased cell population proliferation, in Pancreas, Cell Line, Tumor (PMID 14726667, 15934305, 16060994)
- Celecoxib results in decreased cell population proliferation, in Lung, Cell Line, Tumor (PMID 19908241, 23943857)
- Celecoxib results in decreased cell population proliferation, in Cell Line, Tumor (PMID 15492235)
- Celecoxib results in decreased cell population proliferation, in HT29 Cells (PMID 12417326, 16136956, 16917206)
- Celecoxib results in decreased cell population proliferation, in Colon, Tumor Cells, Cultured (PMID 16353145)
- Celecoxib results in decreased cell population proliferation, in KB Cells (PMID 12888902)
- Celecoxib results in decreased cell population proliferation, in Tongue, Cell Line, Tumor (PMID 12888902, 20335116)
- Celecoxib results in decreased cell population proliferation, in Salivary Glands, Cell Line, Tumor (PMID 12888902)
- Celecoxib results in decreased cell population proliferation, in Melanocytes, Cell Line, Tumor (PMID 14726667)
- Celecoxib results in decreased cell population proliferation, in HeLa Cells (PMID 15197583)
- Celecoxib results in decreased cell population proliferation, in Cervix Uteri, Cell Line, Tumor (PMID 15197583)
- Celecoxib results in decreased cell population proliferation, in Mouth, Cell Line, Tumor (PMID 15499625)
- Celecoxib results in decreased cell population proliferation, in Prostate, Cell Line, Tumor (PMID 15688368, 18649743, 19038466)
- Celecoxib results in decreased cell population proliferation (PMID 15688368, 17285134)
- Celecoxib results in decreased cell population proliferation, in K562 Cells (PMID 15911099)
- Celecoxib results in decreased cell population proliferation, in Jurkat Cells (PMID 15911099)
- Celecoxib results in decreased cell population proliferation, in HL-60 Cells (PMID 15911099)
- Celecoxib results in decreased cell population proliferation, in U937 Cells (PMID 15911099)
- Celecoxib results in decreased cell population proliferation, in Larynx, Tumor Cells, Cultured (PMID 16144915)
- Celecoxib results in decreased cell population proliferation, in Urinary Bladder, Cell Line, Tumor (PMID 16391871, 19846907)
- Celecoxib results in decreased cell population proliferation, in Colon, Cell Line, Tumor (PMID 17461495, 20104024)
- Celecoxib results in decreased cell population proliferation, in Breast, Cell Line, Tumor (PMID 19635192)
- Celecoxib results in decreased cell population proliferation, in Brain, Cell Line, Tumor (PMID 21737646)
- Celecoxib results in decreased cell population proliferation, in HCT116 Cells (PMID 16917206)
- Celecoxib results in decreased cell population proliferation, in Osteoblasts (PMID 15006548)
- Celecoxib results in decreased cell population proliferation, in Colon (PMID 15184247)
- Celecoxib results in decreased cell population proliferation, in Neuroglia, Cell Line, Tumor (PMID 18485224, 19706164)
- Celecoxib results in decreased cell population proliferation, in Stomach, Cell Line, Tumor (PMID 19141979)
- Celecoxib results in decreased cell population proliferation, in Stomach, Cells (PMID 19522023)
- Celecoxib results in decreased cell population proliferation, in Osteoblasts, Cells, Cultured (PMID 19327236)
- Celecoxib results in decreased cell population proliferation, in Osteoblasts, Cell Line, Tumor (PMID 19327236)
- Celecoxib results in increased cell population proliferation, in Bone and Bones, Cell Line, Transformed (PMID 14726667)
- Dinoprostone inhibits the reaction [Celecoxib results in decreased cell population proliferation], in Tongue, Cell Line, Tumor (PMID 12888902)
- Dinoprostone inhibits the reaction [Celecoxib results in decreased cell population proliferation], in Pancreas, Cell Line, Tumor (PMID 15934305)
- Docetaxel promotes the reaction [Celecoxib results in decreased cell population proliferation], in Prostate, Cell Line, Tumor (PMID 15688368)
- pifithrin inhibits the reaction [Celecoxib results in decreased cell population proliferation], in Neuroglia, Cell Line, Tumor (PMID 19706164)
- PPARG mutant form inhibits the reaction [Celecoxib results in decreased cell population proliferation], in Lung, Cell Line, Tumor (PMID 23943857)
- PPARG mutant form inhibits the reaction [Celecoxib results in decreased cell population proliferation], in Lung, Tumor Cells, Cultured (PMID 23943857)
- PTGS2 mutant form inhibits the reaction [Celecoxib results in decreased cell population proliferation], in Lung, Cell Line, Tumor (PMID 23943857)
- PTGS2 mutant form inhibits the reaction [Celecoxib results in decreased cell population proliferation], in Lung, Tumor Cells, Cultured (PMID 23943857)
- tetracycline CMT-3 promotes the reaction [Celecoxib results in decreased cell population proliferation], in Prostate, Cell Line, Tumor (PMID 15688368)
- TP53 affects the reaction [Celecoxib results in decreased cell population proliferation], in Neuroglia, Cell Line, Tumor (PMID 19706164)
- Valproic Acid promotes the reaction [Celecoxib results in decreased cell population proliferation], in Brain, Cell Line, Tumor (PMID 21737646)
- Celecoxib inhibits the reaction [Oxidopamine results in decreased cellular metabolic process], in Neurons, Cell Line, Tumor (PMID 33160981)
- Celecoxib inhibits the reaction [Paraquat results in decreased cellular metabolic process], in Neurons, Cell Line, Tumor (PMID 33160981)
- Celecoxib results in decreased cellular response to cisplatin, in Bronchi, Neuroendocrine Cells, Cell Line, Tumor (PMID 33785417)
- Celecoxib results in decreased cellular response to cisplatin, in A549 Cells (PMID 33785417)
- Celecoxib results in increased dicarboxylic acid transport, in Bronchi, Neuroendocrine Cells, Cell Line, Tumor (PMID 33785417)
- [Celecoxib results in increased dicarboxylic acid transport] which results in increased uptake of Cystine, in Bronchi, Neuroendocrine Cells, Cell Line, Tumor (PMID 33785417)
- Celecoxib inhibits the reaction [Aspirin results in increased lipoxin A4 biosynthetic process], in Neutrophils, Human Umbilical Vein Endothelial Cells, Cells, Cultured (PMID 14762100)
- Celecoxib inhibits the reaction [nitroaspirin results in increased lipoxin A4 biosynthetic process], in Neutrophils, Human Umbilical Vein Endothelial Cells, Cells, Cultured (PMID 14762100)
- Celecoxib results in increased negative regulation of cell population proliferation, in A549 Cells (PMID 33785417)
- Celecoxib results in increased negative regulation of cell population proliferation, in Bronchi, Neuroendocrine Cells, Cell Line, Tumor (PMID 33785417)
- Celecoxib results in increased negative regulation of osteoclast differentiation, in Blood, Leukocytes, Mononuclear (PMID 19198759)
- Celecoxib inhibits the reaction [Methotrexate results in increased positive regulation of cell death], in Lung, Epithelial Cells, Cell Line, Tumor (PMID 23799623)
- Celecoxib promotes the reaction [Doxorubicin results in increased positive regulation of cell death], in HL-60 Cells (PMID 25687049)
- Celecoxib inhibits the reaction [Cadmium Chloride results in increased positive regulation of cell migration], in HT29 Cells (PMID 31120230)
- Celecoxib inhibits the reaction [Aspirin inhibits the reaction [[lipopolysaccharide, Escherichia coli O111 B4 co-treated with IL1B protein] results in increased positive regulation of leukocyte adhesion to vascular endothelial cell]], in Neutrophils, Human Umbilical Vein Endothelial Cells, Cells, Cultured (PMID 14762100)
- Celecoxib inhibits the reaction [nitroaspirin inhibits the reaction [[lipopolysaccharide, Escherichia coli O111 B4 co-treated with IL1B protein] results in increased positive regulation of leukocyte adhesion to vascular endothelial cell]], in Neutrophils, Human Umbilical Vein Endothelial Cells, Cells, Cultured (PMID 14762100)
- Nitric Oxide deficiency promotes the reaction [Celecoxib inhibits the reaction [nitroaspirin inhibits the reaction [[lipopolysaccharide, Escherichia coli O111 B4 co-treated with IL1B protein] results in increased positive regulation of leukocyte adhesion to vascular endothelial cell]]], in Neutrophils, Human Umbilical Vein Endothelial Cells, Cells, Cultured (PMID 14762100)
- Celecoxib inhibits the reaction [Doxorubicin results in increased positive regulation of prostaglandin secretion], in HL-60 Cells (PMID 25687049)
- Celecoxib inhibits the reaction [[Doxorubicin results in increased positive regulation of prostaglandin secretion] which results in increased secretion of Dinoprostone], in HL-60 Cells (PMID 25687049)
- Celecoxib inhibits the reaction [[Mustard Gas results in increased prostaglandin biosynthetic process] which results in increased abundance of Dinoprostone], in Epidermis, Keratinocytes, Cell Line (PMID 31048000)
- Celecoxib inhibits the reaction [[cobaltous chloride affects prostaglandin metabolic process] which results in increased abundance of Dinoprostone], in Human Umbilical Vein Endothelial Cells (PMID 28624453)
- Celecoxib results in increased regulation of blood pressure, in Blood Vessels (PMID 12152004)
- BCL2L1 protein inhibits the reaction [Celecoxib results in decreased regulation of mitochondrial membrane potential], in Jurkat Cells (PMID 19665451)
- CASP9 mutant form inhibits the reaction [Celecoxib results in decreased regulation of mitochondrial membrane potential], in B-Lymphocytes, Cell Line, Tumor (PMID 12824303)
- Celecoxib analog results in decreased regulation of mitochondrial membrane potential, in Mouth, Cell Line, Tumor (PMID 15499625)
- Celecoxib results in decreased regulation of mitochondrial membrane potential, in Jurkat Cells (PMID 12824303, 19665451)
- Celecoxib results in decreased regulation of mitochondrial membrane potential, in B-Lymphocytes, Cell Line, Tumor (PMID 12824303)
- Celecoxib results in decreased regulation of mitochondrial membrane potential, in HeLa Cells (PMID 15197583)
- Celecoxib results in decreased regulation of mitochondrial membrane potential, in Cervix Uteri, Cell Line, Tumor (PMID 15197583)
- Celecoxib results in decreased regulation of mitochondrial membrane potential, in T-Lymphocytes (PMID 17952603)
- Celecoxib results in decreased renal sodium excretion, in Urine (PMID 12152004)
- Celecoxib results in decreased response to oxidative stress (PMID 12551863)
- Celecoxib results in increased response to oxidative stress, in HCT116 Cells (PMID 16917206)
- Celecoxib results in increased response to oxidative stress, in HT29 Cells (PMID 16917206)
- Celecoxib results in increased vasodilation, in Brachial Artery (PMID 12551863)
